Equation: (3R)-1,4-thiomorpholine-3-carboxylate + NADP(+) = 3,4-dehydrothiomorpholine-3-carboxylate + NADPH + 2 H(+)
Left side:
- (3R)-1,4-thiomorpholine-3-carboxylate [(3R)-1,4-thiomorpholine-3-carboxylic acid zwitterion]: CHEBI:176873; formula C5H9NO2S, charge 0; SMILES O=C([O-])[C@@H]1CSCC[NH2+]1
- NADP(+) [NADP(3−)]: CHEBI:58349; formula C21H25N7O17P3, charge -3; SMILES NC(=O)c1ccc[n+]([C@@H]2O[C@H](COP(=O)([O-])OP(=O)([O-])OC[C@H]3O[C@@H](n4cnc5c(N)ncnc54)[C@H](OP(=O)([O-])[O-])[C@@H]3O)[C@@H](O)[C@H]2O)c1
Right side:
- 3,4-dehydrothiomorpholine-3-carboxylate: CHEBI:58517; formula C5H6NO2S, charge -1; SMILES O=C([O-])C1=NCCSC1
- NADPH [NADPH(4−)]: CHEBI:57783; formula C21H26N7O17P3, charge -4; SMILES NC(=O)C1=CN([C@@H]2O[C@H](COP(=O)([O-])OP(=O)([O-])OC[C@H]3O[C@@H](n4cnc5c(N)ncnc54)[C@H](OP(=O)([O-])[O-])[C@@H]3O)[C@@H](O)[C@H]2O)C=CC1
- 2 x H(+) [hydron]: CHEBI:15378; formula H, charge 1; SMILES [H+]
Reaction SMILES (left to right): O=C([O-])[C@@H]1CSCC[NH2+]1.NC(=O)C1=CC=C[N+]([C@@H]2O[C@H](COP(=O)([O-])OP(=O)([O-])OC[C@H]3O[C@@H](N4C=NC5=C4N=CN=C5N)[C@H](OP(=O)([O-])[O-])[C@@H]3O)[C@@H](O)[C@H]2O)=C1>>O=C([O-])C1=NCCSC1.NC(=O)C1=CN([C@@H]2O[C@H](COP(=O)([O-])OP(=O)([O-])OC[C@H]3O[C@@H](N4C=NC5=C4N=CN=C5N)[C@H](OP(=O)([O-])[O-])[C@@H]3O)[C@@H](O)[C@H]2O)C=CC1.[H+].[H+]
Status: approved, chemically balanced.

Enzymes curated in Swiss-Prot (5 proteins, 5 organisms):
- Bos taurus (Bovine): CRYM (Q2KHX6; physiological direction right-to-left; experimental; PMID:3191146)
- Homo sapiens (Human): CRYM (Q14894; physiological direction right-to-left; experimental; PMID:21332720, PMID:25931162)
- Macropus fuliginosus (Western gray kangaroo) (Kangurus fuliginosus): CRYM (Q28488; physiological direction right-to-left; by similarity)
- Mus musculus (Mouse): Crym (O54983; physiological direction right-to-left; by similarity)
- Rattus norvegicus (Rat): Crym (Q9QYU4; physiological direction right-to-left; by similarity)

Literature: PMID:3371353, PMID:25931162, PMID:21332720

Enzyme classification: EC 1.5.1.25, thiomorpholine-carboxylate dehydrogenase
Cross-references: MetaCyc 1.5.1.25-RXN; KEGG R04340
Rhea entry RHEA:12500.
